IQCN (Homo sapiens): relations recorded in Comparative Toxicogenomics Database
This database curates links between chemicals and genes. Its gene-to-gene pairs are inferred by rule, often only because both genes are linked to the same chemical, so the cited papers may not show a direct effect.

IQCN is affected by 15-acetyldeoxynivalenol [PMID 23792671]; 17beta-estradiol [PMID 31614463]; BKM120 [PMID 36139627]; Delta(9)-tetrahydrocannabinol [PMID 29691375]; N(alpha)-methyl-L-tryptophan [PMID 31054353]; acrylamide [PMID 32763439]; all-trans-retinoic acid [PMID 23724009]; aristolochic acid A [PMID 33212167]; benzo[a]pyrene [PMID 20064835, 27901495, 32234424]; cadmium atom [PMID 35301059]; cisplatin [PMID 27392435]; paracetamol [PMID 29067470]; propionic acid [PMID 31526819]; sodium arsenite [PMID 33939924]; sotorasib [PMID 36139627]; trametinib [PMID 36139627]; triclosan [PMID 30510588]; urethane [PMID 28818685]; valproic acid [PMID 29154799].
IQCN is in a complex with CAPRIN1.